Reaction: Phosphatidylcholine (MNXM1093823) [side 1] = Phosphatidylcholine (MNXM1093823) [side 2]
Mass and charge balanced. Transport between compartments.

The same reaction in each source database:
- BiGG: Phosphatidylcholine [model boundary] = Phosphatidylcholine [extracellular]
- BiGG: Phosphatidylcholine [cytosol] = Phosphatidylcholine [extracellular]

Names: EX pc TB; T00157

Source identifiers: BiGG EX_pc_TB_e, BiGG PC_TBt
MetaNetX MNXR156961
